L-tryptophan degradation via pyruvate pathway in Vibrio parahaemolyticus serotype O3:K6 (strain RIMD 2210633)

Class: Amino-acid degradation

Sub-pathway: indole and pyruvate from L-tryptophan
Step 1 of 1: Tryptophanase, gene tnaA (VPA0192), UniProt Q87JQ6, EC 4.1.99.1
  L-tryptophan + H2O = indole + pyruvate + NH4(+) [RHEA:19553]
  Cofactors: pyridoxal 5'-phosphate
  Evidence for the pathway: by sequence model
